Organism: Campylobacter hominis (strain ATCC BAA-381 / DSM 21671 / CCUG 45161 / LMG 19568 / NCTC 13146 / CH001A)

Sub-pathway: (S)-dihydroorotate from bicarbonate
Step 2 of 3: Aspartate carbamoyltransferase catalytic subunit, gene pyrB (CHAB381_0964), UniProt A7I1Y4, EC 2.1.3.2
  carbamoyl phosphate + L-aspartate = N-carbamoyl-L-aspartate + phosphate + H(+) [RHEA:20013]
  Evidence for the pathway: by sequence model

Sub-pathway: UMP from orotate
Step 1 of 2: Orotate phosphoribosyltransferase, gene pyrE (CHAB381_0211), UniProt A7HZX7, EC 2.4.2.10
  orotidine 5'-phosphate + diphosphate = orotate + 5-phospho-alpha-D-ribose 1-diphosphate [RHEA:10380]
  Cofactors: Mg(2+)
  Evidence for the pathway: by sequence model
Step 2 of 2: Orotidine 5'-phosphate decarboxylase, gene pyrF (CHAB381_0031), UniProt A7HZG2, EC 4.1.1.23
  orotidine 5'-phosphate + H(+) = UMP + CO2 [RHEA:11596]
  Evidence for the pathway: by sequence model

Pathway: UMP biosynthesis via de novo pathway (pyrimidine metabolism) in Campylobacter hominis (strain ATCC BAA-381 / DSM 21671 / CCUG 45161 / LMG 19568 / NCTC 13146 / CH001A).
